mRNA catabolic process enabled by hbs1l Drer
Organism: Danio rerio
Type: Gene Ontology causal activity model

Activities:
1. activity of hbs1l [mutant phenotype: PMID 33600438]
   is causally upstream of or within step 2 (nuclear-transcribed mRNA catabolic process) [mutant phenotype: PMID 33600438]
2. nuclear-transcribed mRNA catabolic process
Other statements:
- hbs1l (part of cytoplasmic exosome (RNase complex)) [direct assay: PMID 33600438]

Gene products: hbs1l